closoxazole A, closoxazole B biosynthetic gene cluster from Clostridium cavendishii DSM 21758 (MIBiG BGC0002826)

Organism: Clostridium cavendishii DSM 21758 (NCBI taxon 1121302)
Biosynthetic class: other
Locus: FQZB01000008.1, positions 98901-104384. Evidence linking the locus to the compound: Knock-out studies; Heterologous expression
Annotation: completeness complete, quality questionable.

Compounds
- closoxazole A: C21H16N3O6, 406.1031 Da; SMILES Nc1cc(ccc1O)-c1nc2cc(ccc2o1)C(=O)Nc1cc(ccc1O)C(O)=O; structure evidence: NMR
- closoxazole B: C21H16N3O5, 390.1076 Da; SMILES Nc1ccc(cc1)-c1nc2cc(ccc2o1)C(=O)Nc1cc(ccc1O)C(O)=O; structure evidence: MS/MS

Genes, in cluster order
- clxA (SAMN02745163_01864, SHJ39796.1): phenylacetate-CoA ligase. predicted role: biosynthetic, additional; In RefSeq entry 'NZ_FQZB01000008.1', gene starts 72 nt earlier (98901..100178).; domain order AMP-binding
- SAMN02745163_01865 (SHJ39836.1): 3-amino-4-hydroxybenzoic acid synthase
- SAMN02745163_01866 (SHJ39872.1): phenylacetate-CoA ligase. predicted role: biosynthetic, additional; domain order AMP-binding
- SAMN02745163_01867 (SHJ39914.1): hypothetical protein
- SAMN02745163_01868 (SHJ39949.1): 2-amino-3,7-dideoxy-D-threo-hept-6-ulosonate synthase

References: doi:10.1002/anie.202205409